AndrogenReceptor
Source: NetPath, through Pathway Commons. Organism: Homo sapiens.
These relations were computed from reaction records, so a cited paper may support only one of the underlying steps.

Binary relations derived from the pathway's reactions:
- Each of CASP1, CASP3, CASP7, CASP8 changes the state of AR [PMID 9535906].
- Each of EP300, KAT2B changes the state of AR [PMID 10779504, 11971970, 14612401].
- KAT5 changes the state of AR [PMID 11994312].
- MDM2 changes the state of AR [PMID 12145204, 15640443].
- RNF6 changes the state of AR [PMID 19345326].
- SENP1 changes the state of HDAC1 [PMID 15199155].
- UBE2I changes the state of AR [PMID 11121022, 12177000].
- AKT1 controls phosphorylation of AR [PMID 11156376, 11404460, 14555644, 14645548, 17470458, 18332867 and 11 more].
- CCND3 controls phosphorylation of AR [PMID 17698582].
- CDK1 controls phosphorylation of AR [PMID 7565807, 11396978, 12015328, 15239671, 15684382, 17043241 and 31 more].
- CDK11B controls phosphorylation of AR [PMID 11396978, 12015328, 15684382, 17325038, 17698582, 23321516 and 7 more].
- CDK5 controls phosphorylation of AR [PMID 7565807, 11396978, 12015328, 15684382, 17043241, 17325038 and 26 more].
- CDK9 controls phosphorylation of AR [PMID 7565807, 12015328, 15684382, 17043241, 17325038, 20980437 and 18 more].
- GSK3B controls phosphorylation of AR [PMID 14985354].
- PAK6 controls phosphorylation of AR [PMID 14573606, 18511414, 23132866, 27902483].
- Found in complexes with one another: CCNH, CDK7, ERCC2, ERCC3, GTF2H1, GTF2H2, GTF2H3, GTF2H4, MNAT1 [PMID 7533895, 8521818, 8692841, 8692842, 9118947, 9159119 and 11 more].
- Found in complexes with one another: HSP90AA1, HSP90B1, HSPA5, HSPA8, PARP1, TOP1, XRCC6 [PMID 12006500, 12519782, 12670868, 12853476, 14734561, 15009096 and 3 more].
- Found in complexes with one another: EFCAB6, HDAC1, SIN3A [PMID 9150133, 9150134, 9150135, 9150137, 9620804, 9651585 and 28 more].
- Found in complexes with one another: EFCAB6, PARK7 [PMID 12612053].
- Found in complexes with one another: HDAC1, MDM2.
- Found in complexes with one another: SIN3A, TGIF1.
- Found in complexes with one another: ESR1, SRC [PMID 15020686].
- Found in complexes with one another: PELP1, SRC.
- Found in complexes with one another: PIK3R1, SRC [PMID 15020686].
- Found in complexes with one another: NCOA1, NCOA2 [PMID 11971985].
- Found in complexes with one another: NCOA1, SMARCC1.
- Found in complexes with one another: FHL2, PELP1.
- Found in complexes with one another: PIK3R1, PIK3R2.
- Found in complexes with one another: AKT1, APPL1 [PMID 12621049, 29523594].
- Found in complexes with one another: AR, RNF4.
- Found in complexes with one another: BAG1, HSPA4.
- Found in complexes with one another: CCND3, CDK11B.
- Found in complexes with one another: CREB1, CREBBP.
- Found in complexes with one another: CTNNB1, TCF4 [PMID 15782138, 16007074, 26619963].
- AHR interacts with AR [PMID 17392787, 19815066, 25908644].
- AKT1 interacts with AR [PMID 11404460, 12621049, 18332867, 28708672].
- APPL1 interacts with AR [PMID 12621049].
- AR interacts with ARNT [PMID 19815066, 35785414]; ATF2 [PMID 9920921, 11518798, 15546613, 33640491]; BAG1 [PMID 9565586, 11278763, 14517289]; BRCA1 [PMID 11016951, 11085509]; BRINP1 [PMID 19126541]; CALR [PMID 8107809, 19150386]; CAV1 [PMID 11278309, 14645548]; CCND1 [PMID 10344732, 11328859, 15539430, 15558026, 16461912]; CCND3, CDK11B [PMID 17698582]; CCNE1 [PMID 10953010]; CCNH, GTF2H1, GTF2H4, MNAT1 [PMID 10734072]; CDC25A [PMID 19013180]; CDC25B [PMID 11689696, 12569365, 15193457]; CDC37 [PMID 11085988]; CDK7, ERCC3, GTF2H3 [PMID 10734072, 21157430]; CDK9 [PMID 11266437]; CEBPA [PMID 9817600, 16455820]; COX5B [PMID 11719263]; CREB1 [PMID 15691881, 33640491]; CREBBP [PMID 9482849, 9822653, 12810069, 15691881, 20541699, 33640491 and 1 more]; CTNNB1 [PMID 10987273, 11792709, 11916967, 12588987, 12799378, 12944908 and 9 more]; DAPK3 [PMID 18084323, 23146908]; DAXX [PMID 15350595, 15572661, 27671201, 32694250]; DBT [PMID 17092759, 17376404]; DDC [PMID 12864730]; DDX5 [PMID 18829551, 35785414]; EFCAB6 [PMID 12612053]; EGFR [PMID 12534934, 15288768, 15305378, 18358509]; ERCC2 [PMID 10734072, 16137620, 21157430]; ESR1 [PMID 11000528, 11032808, 12389206].
- AR interacts with ETV5 [PMID 8798622, 11509567]; FHL2 [PMID 10654935, 12466281, 17192406]; FKBP4 [PMID 15831525, 17142810, 20661446, 21730179, 35785414]; FLNA [PMID 11043577, 12682292]; FOXA1 [PMID 12750453, 22722839, 23260764, 25552417, 33640491, 34585037 and 1 more]; FOXO1 [PMID 12482965, 17202144]; GAPDH [PMID 8872471, 32814769]; GSK3B [PMID 14985354, 15178691]; GSN [PMID 12941811, 15604093, 19574450, 22116683]; GTF2F1 [PMID 9238003, 20541699]; GTF2F2 [PMID 9238003]; GTF2H2 [PMID 10734072, 21157430, 32814769]; HDAC1 [PMID 11994312, 12612053, 15640443, 15835920, 22531786, 26468294 and 2 more]; HDAC7 [PMID 16860317]; HIPK3 [PMID 9725910]; HSP90AA1 [PMID 1525041, 1540595, 15640154, 17353003, 17974989, 19706771 and 10 more]; HSP90B1, TOP1 [PMID 15640154]; HSPA4 [PMID 14517289, 30446660]; HSPA5 [PMID 15640154, 32206096, 32814769]; HSPA8 [PMID 15640154, 32206096]; HSPB1 [PMID 17974989, 32814769]; IL6ST [PMID 15129430]; JUN [PMID 8798722, 9211894, 9591784, 11518798, 15546613, 33640491]; KAT2B [PMID 10779504, 11328859]; KAT7 [PMID 10930412]; KDM1A [PMID 16079795, 17277772, 20228790, 27085459, 28611094, 33640491 and 2 more]; KDM3A [PMID 16603237]; KDM4C [PMID 17277772]; LAMTOR5 [PMID 17259306, 17335866]; LPXN [PMID 18451096].
- AR interacts with MAGEA11 [PMID 15684378, 18212060, 19372581, 19828458, 21730049, 23172223 and 1 more]; MDM2 [PMID 12145204, 15640443, 17974989, 18332867, 21157430, 23132866 and 11 more]; NCOA1 [PMID 10454563, 10567563, 10601285, 10731636, 11096094, 12163482 and 7 more]; NCOA2 [PMID 9717843, 10454556, 10454563, 10601285, 10935543, 12588987 and 10 more]; NCOA3 [PMID 10965917, 11747336, 14966121, 16951154, 21047772, 32668201 and 2 more]; NCOA4 [PMID 8643607, 9636157, 9892017, 10318905, 10347167, 10517667 and 7 more]; NCOR1 [PMID 11971970, 12089345, 14593076, 15256534, 15598662, 16469706 and 9 more]; NCOR2 [PMID 11923464, 12441355, 14593076, 15062576, 15598662, 17356171 and 6 more]; NELFCD [PMID 20069563]; NONO [PMID 12810069, 17452459, 35785414]; NR0B2 [PMID 11735420, 17482455]; NR2C1 [PMID 12949936]; NR2C2 [PMID 10611280, 33640491]; NR3C1 [PMID 9162033]; NRIP1 [PMID 9368054]; NSD1 [PMID 11266437, 11509567, 23975195]; NSD2 [PMID 19481544]; PA2G4 [PMID 9565586, 12165860, 15583694]; PAK6 [PMID 11278661, 11773441, 14573606, 23132866]; PARK7 [PMID 12612053, 17510388]; PARP1, XRCC5, XRCC6 [PMID 15640154, 35785414]; PATZ1 [PMID 11719514]; PELP1 [PMID 15466214, 17192406]; PIAS1 [PMID 10628744, 11117529, 11877418, 25552417, 31752909, 35785414]; PIAS2 [PMID 9920921, 11117529, 11477070]; PIAS3 [PMID 11071847, 11117529, 12804609]; PIAS4 [PMID 11439351, 14981544]; PIK3R1 [PMID 12933816, 14668339, 24728074]; PLAGL1 [PMID 10669760]; PNRC1 [PMID 10428808, 10894149].
- AR interacts with POU2F1 [PMID 10480874, 11096094]; PPP1CA [PMID 19622840, 26636645, 26847655, 28062857]; PRDX1 [PMID 17909037, 19737972]; PRMT1 [PMID 11050077, 35785414]; PRMT2 [PMID 17587566]; PSMC3IP [PMID 11739747, 19325002]; PTEN [PMID 12914534, 15205473]; PXN [PMID 12941817]; RAC3 [PMID 11747336]; RACK1 [PMID 12958311, 17108144, 32814769]; RAD54L2 [PMID 12058073, 16212558, 19692572]; RANBP9 [PMID 12361945, 16595702]; RAN [PMID 10400640, 18565325, 32814769]; RB1 [PMID 9675141, 9813067, 16964284]; RBAK [PMID 14664718]; RCHY1 [PMID 12200228, 16914734, 17721809, 27903893]; RNF14 [PMID 10085091, 11673464, 11779876, 12612084, 15604093, 17082327 and 3 more]; RNF4 [PMID 9710597, 10617653, 11719514]; RUNX1 [PMID 10521447]; RUNX2 [PMID 10521447, 19389811]; SF1 [PMID 11518799]; SIN3A [PMID 12612053, 16469706, 33640491, 35785414]; SIRT1 [PMID 16923962]; SLC25A4 [PMID 12039962, 16120611, 16414017]; SMAD3 [PMID 11248024, 11280774, 11707452, 12226080]; SMARCC1 [PMID 14966121, 15923603, 28611094, 33640491, 34585037, 35785414]; SMARCE1 [PMID 15743818, 16051670, 18559499, 28611094, 33640491, 35785414]; SNURF [PMID 10617653, 10934038]; SP1 [PMID 10809237, 15661808, 16728402, 17984071, 23369005]; SPDEF [PMID 10625666].
- AR interacts with SRC [PMID 11032808, 12933816, 15027889, 15062576, 15466214, 24728074]; SRY [PMID 11585838]; STAT3 [PMID 10786674, 11071847, 11322786, 11751884, 12804609, 35785414]; STUB1 [PMID 12559985, 15107424, 16725394, 19706771, 20661446, 21157430 and 4 more]; SVIL [PMID 11792840]; TCF4 [PMID 12799378]; TGFB1I1 [PMID 10075738, 11155740, 11779876, 11856738]; TLE5 [PMID 11416139, 20163360, 33640491]; TMF1 [PMID 10428808, 12165860]; TRIM68 [PMID 18451177]; UBE2I [PMID 8798622, 10383460, 11792709, 12799378, 14593076, 15256534 and 2 more]; UBE3A [PMID 9891052, 16254014, 27903893, 36109631]; UXT [PMID 11854421, 21730289, 23961993]; ZMIZ1 [PMID 14609956, 16862223]; ZMIZ2 [PMID 16051670].
- EFCAB6 interacts with PARK7 [PMID 12612053].
- Each of EP300, KAT5 interacts with TRIM68 [PMID 18451177].
- HDAC1 interacts with SIN3A [PMID 9150134, 9520398, 9790534, 9804427, 9885572, 10220385 and 48 more]; TGIF1 [PMID 10995736, 11226163, 11427533, 11682623].
- MAGEA11 interacts with NCOA2 [PMID 19828458, 20448036].
- NCOA6 interacts with RB1 [PMID 14645241].
- PATZ1 interacts with RNF4 [PMID 10713105, 11719514].
- PIAS3 interacts with STAT3 [PMID 9724754, 11429412, 12804609, 18037959, 19569236, 19903771 and 2 more].
- PIK3R1 interacts with PTK2 [PMID 7537275, 10973983, 11104793, 11119718, 12554777, 19889638].
- PIK3R2 interacts with PTK2 [PMID 12554777, 22402981].

Genes (162): AHR, AKT1, APPL1, AR, ARNT, ATF2, BAG1, BRCA1, BRINP1, CALR, CASP1, CASP3, CASP7, CASP8, CAV1, CCND1, CCND3, CCNE1, CCNH, CDC25A, CDC25B, CDC37, CDK1, CDK11B, CDK5, CDK7, CDK9, CEBPA, COX5B, CREB1, CREBBP, CTNNB1, DAPK3, DAXX, DBT, DDC, DDX5, EFCAB6, EGFR, EP300, ERCC2, ERCC3, ESR1, ETV5, FHL2, FKBP4, FLNA, FOXA1, FOXO1, GAPDH, GSK3B, GSN, GTF2F1, GTF2F2, GTF2H1, GTF2H2, GTF2H3, GTF2H4, HDAC1, HDAC7, HIPK3, HSP90AA1, HSP90B1, HSPA4, HSPA5, HSPA8, HSPB1, IL6ST, JUN, KAT2B, KAT5, KAT7, KDM1A, KDM3A, KDM4C, LAMTOR5, LPXN, MAGEA11, MDM2, MNAT1, NCOA1, NCOA2, NCOA3, NCOA4, NCOA6, NCOR1, NCOR2, NELFCD, NONO, NR0B2, NR2C1, NR2C2, NR3C1, NRIP1, NSD1, NSD2, PA2G4, PAK6, PARK7, PARP1, PATZ1, PELP1, PIAS1, PIAS2, PIAS3, PIAS4, PIK3R1, PIK3R2, PLAGL1, PNRC1, POU2F1, PPP1CA, PRDX1, PRMT1, PRMT2, PSMC3IP, PTEN, PTK2, PXN, RAC3, RACK1, RAD54L2, RAN, RANBP9, RB1, RBAK, RCHY1, RNF14, RNF4, RNF6, RUNX1, RUNX2, SENP1, SF1, SIN3A, SIRT1, SLC25A4, SMAD3, SMARCC1, SMARCE1, SNURF, SP1, SPDEF, SRC, SRY, STAT3, STUB1, SVIL, TCF4, TGFB1I1, TGIF1, TLE5, TMF1, TOP1, TRIM68, UBE2I, UBE3A, UXT, XRCC5, XRCC6, ZMIZ1, ZMIZ2